2'-deoxy-5'-adenosine monophosphate
Mus musculus, Comparative Toxicogenomics Database, MeSH C012873

Effects on cell and tissue processes:
- [[Glucose co-treated with imeglimin] affects purine nucleotide metabolic process] which results in increased abundance of 2'-deoxy-5'-adenosine monophosphate, in Islets of Langerhans (PMID 40638403)
